Organism: Escherichia coli K-12 MG1655
Source: ECMDB

Proteins
Molybdopterin adenylyltransferase (mog, b0009, P0AF03); Protein TusB (tusB, b3343, P45530); Protein TusC (tusC, b3344, P45531); Sulfur carrier protein ThiS (thiS, b4407, O32583); Sulfur carrier protein moaD adenylyltransferase (moeB, b0826, P12282); Sulfurtransferase tusA (tusA, b3470, P0A890); Sulfurtransferase tusD (tusD, b3345, P45532); Sulfurtransferase tusE (tusE, b0969, P0AB18); tRNA-specific 2-thiouridylase mnmA (mnmA, b1133, P25745)

Metabolites
Adenosine triphosphate; Adenylated molybdopterin; Guanosine triphosphate; L-Alanine; L-Cysteine; Molybdopterin; Pyrophosphate; S-Adenosylmethionine; Thiamine

Pathway: Sulfur relay system (ec04122)